Protoporphyrin-IX biosynthesis in Salmonella typhimurium (strain SL1344)

Class: Porphyrin-containing compound metabolism

Sub-pathway: 5-aminolevulinate from L-glutamyl-tRNA(Glu)
Step 2 of 2: Glutamate-1-semialdehyde 2,1-aminomutase, gene hemL (SL1344_0203), UniProt E1W874, EC 5.4.3.8
  (S)-4-amino-5-oxopentanoate = 5-aminolevulinate [RHEA:14265]
  Cofactors: pyridoxal 5'-phosphate
  Location: Cytoplasm
